MATK (megakaryocyte-associated tyrosine kinase)
Homo sapiens, iPTMnet

Substrates (phosphorylation sites) (5):
- HCK (HCK proto-oncogene, Src family tyrosine kinase): Y522 (neXtProt); PMID 14985335
- LCK (LCK proto-oncogene, Src family tyrosine kinase): Y505 (neXtProt); PMID 7511815, 8197166
- LYN (LYN proto-oncogene, Src family tyrosine kinase): Y508 (HPRD); Y508 (neXtProt); Y508 (UniProt); PMID 16497976, 18452278, 18669648, 18691976, 19651622, 19901323, 20068231, 8612628, 14985335, 9171348, 15592455
- SIRPA (signal regulatory protein alpha): Y429 (neXtProt); Y453 (neXtProt); Y470 (neXtProt); Y496 (neXtProt); PMID 17999719
- SRC (SRC proto-oncogene, non-receptor tyrosine kinase): Y530 (neXtProt); PMID 12767803, 14985335, 7530249
